Reaction: beta-D-GlcNAc-(1->4)-Mur2Ac(oyl-L-Ala-D-isoglutaminyl-L-Lys-(N(6)-Gly)-D-Ala-D-Ala)-di-trans,octa-cis-undecaprenyl diphosphate (MNXM1370450) + 2 Glycyl-tRNA(Gly) (MNXM741183) = MurNAc-L-Ala-D-isoglutaminyl-L-Lys-(N(6)-tri-Gly)-D-Ala-D-Ala-diphospho-di-trans,octa-cis-undecaprenyl-GlcNAc (MNXM1370452) + 2 a tRNAGly (MNXM90340)
Not balanced or not checked.
Compounds:
- beta-D-GlcNAc-(1->4)-Mur2Ac(oyl-L-Ala-D-isoglutaminyl-L-Lys-(N(6)-Gly)-D-Ala-D-Ala)-di-trans,octa-cis-undecaprenyl diphosphate (MNXM1370450; chebi:62234), C96H158N10O26P2, charge -2, SMILES CC(=O)N[C@H]1[C@H](O[C@H]2[C@H](O[C@H](C)C(=O)N[C@@H](C)C(=O)N[C@H](CCC(=O)N[C@@H](CCCCNC(=O)C[NH3+])C(=O)N[C@H](C)C(=O)N[C@H](C)C(=O)[O-])C(N)=O)[C@@H](NC(C)=O)[C@@H](OP(=O)([O-])OP(=O)([O-])OC/C=C(/C)CC/C=C(/C)CC/C=C(/C)CC/C=C(/C)CC/C=C(/C)CC/C=C(/C)CC/C=C(/C)CC/C=C(/C)CC/C=C(\C)CC/C=C(\C)CCC=C(C)C)O[C@@H]2CO)O[C@H](CO)[C@@H](O)[C@@H]1O
- Glycyl-tRNA(Gly) (MNXM741183; seedM:cpd12100)
- MurNAc-L-Ala-D-isoglutaminyl-L-Lys-(N(6)-tri-Gly)-D-Ala-D-Ala-diphospho-di-trans,octa-cis-undecaprenyl-GlcNAc (MNXM1370452; chebi:62235), C100H164N12O28P2, charge -2, SMILES CC(=O)N[C@H]1[C@H](O[C@H]2[C@H](O[C@H](C)C(=O)N[C@@H](C)C(=O)N[C@H](CCC(=O)N[C@@H](CCCCNC(=O)CNC(=O)CNC(=O)C[NH3+])C(=O)N[C@H](C)C(=O)N[C@H](C)C(=O)[O-])C(N)=O)[C@@H](NC(C)=O)[C@@H](OP(=O)([O-])OP(=O)([O-])OC/C=C(/C)CC/C=C(/C)CC/C=C(/C)CC/C=C(/C)CC/C=C(/C)CC/C=C(/C)CC/C=C(/C)CC/C=C(/C)CC/C=C(\C)CC/C=C(\C)CCC=C(C)C)O[C@@H]2CO)O[C@H](CO)[C@@H](O)[C@@H]1O
- a tRNAGly (MNXM90340; metacycM:GLY-tRNAs), C28H34N11O21P3*, charge -3, SMILES [*]OP(=O)([O-])OC[C@H]1O[C@@H](N2C=CC(N)=NC2=O)[C@H](O)[C@@H]1OP(=O)([O-])OC[C@H]1O[C@@H](N2C=CC(N)=NC2=O)[C@H](O)[C@@H]1OP(=O)([O-])OC[C@H]1O[C@@H](N2C=NC3=C(N)N=CN=C32)[C@H](O)[C@@H]1O

The same reaction in each source database:
- ModelSEED: 2 Glycyl-tRNA(Gly) + Und-PP-MurNAc-(GlcNAc)-L-Ala-D-isoglutaminyl-L-Lys-(Gly)-D-Ala-D-Ala = 2 H+ + 2 tRNA(Gly) + Und-PP-MurNAc-(GlcNAc)-L-Ala-D-isoglutaminyl-L-Lys-(Gly)3-D-Ala-D-Ala

Names: glycyl-tRNA:undecaprenyl-diphospho-N-acetylmuramoyl-(N-acetylglucosamine)-L-alanyl-D-isoglutaminyl-L-lysyl-(glycyl)-D-alanyl-D-alanine glycyltransferase; R08777; N-acetylmuramoyl-L-alanyl-D-glutamyl-L-lysyl-(N(6)-glycyl)-D-alanyl-D-alanine-diphosphoundecaprenyl-N-acetylglucosamine:glycine glycyltransferase
EC numbers: 2.3.2.17 (N-acetylmuramoyl-L-alanyl-D-glutamyl-L-lysyl-(N(6)-glycyl)-D-alanyl-D-alanine-diphosphoundecaprenyl-N-acetylglucosamine:glycine glycyltransferase)
Source identifiers: ModelSEED rxn14147
MetaNetX MNXR144912
